Pathway figure: Variety of Nucleic Acid Species Are Sensed by cGAS, Implications for Its Diverse Functions
Paper: A Variety of Nucleic Acid Species Are Sensed by cGAS, Implications for Its Diverse Functions. Dawei Wang, et al. Front Immunol. 2022;13:826880. PMC8854490, F1
Possible Homo sapiens genes, matched automatically to the figure's text: CGAS, TBK1, IRF3

Caption: The cGAS-STING signaling pathway. cGAS can recognize exogenous DNA from pathogens or self-DNA (from the mitochondria and nucleus). After cGAS recognizes DNA, it synthesizes the second messenger 2’3’-cGAMP, which activates STING. The translocation of STING from the endoplasmic reticulum to the Golgi apparatus is a prerequisite for participating in the downstream signal transduction and regulating IFN-I transcription. Activated STING can recruit and activate IKK and TBK1. TBK1 phosphorylates IRF3. Subsequently, phosphorylated IRF3 forms a dimer and translocates to the nucleus, where it acts together with NF-κB to initiate the expression of IFN-I and other immune regulatory factors.
